Caption: Illustration represents the polyphenols targeting the NF-κB pathway associated with Parkinson's disease. The activation of the NF-κB, MAPK, and Nrf2 pathways by amyloid-beta plaque and neurofibrillary tangles ultimately results in the leaking of the blood-brain barrier (BBB) and neuroinflammation, which ultimately leads to Parkinson's disease
Paper: Polyphenols Targeting NF-κB Pathway in Neurological Disorders: What We Know So Far?. Abdullah Al Mamun, et al. Int J Biol Sci. 2024;20(4). PMC10878147, F2
Pathway figure: Illustration represents the polyphenols targeting the NFKB pathway associated with Parkinson's disease
